A biochemical reaction

[Equation]
7 (S)-Methylmalonyl-CoA + Palmitoyl-[(hydroxy)phthioceranic acid synthase] + 14 NADPH + 14 H+ <=> 7 CO2 + C37-Phthioceranyl-[(hydroxy)phthioceranic acid synthase] + 14 NADP+ + 7 CoA + 7 H2O

[Compounds]
* H2O (C00001, H2O)
* NADPH (C00005, C21H30N7O17P3)
* NADP+ (C00006, C21H29N7O17P3)
* CoA (C00010, C21H36N7O16P3S)
* CO2 (C00011, CO2)
* H+ (C00080, H)
* (S)-Methylmalonyl-CoA (C00683, C25H40N7O19P3S)
* Palmitoyl-[(hydroxy)phthioceranic acid synthase] (C22124, C20H36N2O3SR2)
* C37-Phthioceranyl-[(hydroxy)phthioceranic acid synthase] (C22126, C41H78N2O3SR2)

This reaction is (S)-methylmalonyl-CoA:palmitoyl-[(hydroxy)phthioceranic acid synthase] methylmalonyltransferase (phthioceranyl-[(hydroxy)phthioceranic acid synthase]-forming).
KEGG reaction R12381

[Enzymes]
* phthioceranic/hydroxyphthioceranic acid synthase (EC 2.3.1.287)

[Orthologs]
* phthioceranic/hydroxyphthioceranic acid synthase (pks2, K12431)

[Cross-references]
* RHEA: 58911
